HOXC12 (Homo sapiens): relations recorded in Comparative Toxicogenomics Database

HOXC12 is affected by Aflatoxin B2 alpha [PMID 30157460]; Arsenic [PMID 36861143]; aflatoxin B1 [PMID 30157460]; arsenite(3-) [PMID 23974009]; benzo[a]pyrene [PMID 27901495]; benzo[e]pyrene [PMID 30157460]; bisphenol A [PMID 31601247]; methapyrilene [PMID 30157460].